8-amino-7-oxononanoate synthase (EC 2.3.1.47): catalytic mechanism

8-Amino-7-oxononanoate synthase (AONS) is a pyridoxal 5′-phosphate-dependent enzyme that catalyzes the decarboxylative condensation of L-alanine with pimeloyl-CoA in a stereospecific manner to form 8(S)-amino-7-oxononanoate, coenzyme A, and carbon dioxide in the first committed step of biotin biosynthesis. AONS also performs the carboxylation of acetyl-CoA to give malonyl-CoA, which is the first step in fatty acid biosynthesis. Biotin is an essential enzyme cofactor for carboxylase and transcarboxlase reactions. Fatty acid synthesis is essential for the growth and development of most organisms. Plants, microorganisms, and some fungi bio-synthesize their own biotin, whilst animals require trace amounts in their diet, thus, inhibition of the enzymes involved in the biotin biosynthesis pathway can cause irreparable damage to plants but can be non-toxic to mammals; for this reason, such enzymes can be useful targets for the rational design of inhibitors in the hopes of finding new herbicides and antibiotics.
Reference protein: 8-amino-7-oxononanoate synthase, bioF (P12998) of Escherichia coli (strain K12)
Reaction: L-alanine zwitterion (CHEBI:57972) + hydron (CHEBI:15378) + O-(S-pimeloylpantetheine-4'-phosphoryl)serine(2-) residue (CHEBI:78846) => carbon dioxide (CHEBI:16526) + 8-amino-7-oxononanoic acid zwitterion (CHEBI:57532) + O-(pantetheine-4'-phosphoryl)serine(1-) residue (CHEBI:64479)

Catalytic residues:
- Lys236 (Lys236 in PDB 1bs0 chain A, CATH 3.40.640.10): covalent catalysis, proton shuttle (general acid/base)
- Ser179 (Ser179 in PDB 1bs0 chain A, CATH 3.40.640.10): modifies pKa
- Asp204 (Asp204 in PDB 1bs0 chain A, CATH 3.40.640.10): electrostatic stabiliser
- His207 (His207 in PDB 1bs0 chain A, CATH 3.40.640.10): electrostatic stabiliser, proton shuttle (general acid/base)
- His133 (His133 in PDB 1bs0 chain A, CATH 3.40.640.10): electrostatic stabiliser, proton shuttle (general acid/base)
- Glu175 (Glu175 in PDB 1bs0 chain A, CATH 3.40.640.10): electrostatic stabiliser
- Asn47 (Asn47 in PDB 1bs0 chain A, CATH 3.90.1150.10): electrostatic stabiliser

Mechanism proposal 1 (rating 3 of 3): The mechanism of AONS catalysis appears to be similar to those of other PLP-dependent enzymes. The catalysed reaction involves an acylation step with inversion of configuration and a decarboxylation with retention of configuration. The steps involved are as follows: Formation of the Ala-PLP aldimine. The first step corresponds to the formation of the external aldimine with L-alanine. Formation of the Ala quinonoid. After binding of pimeloyl-CoA, which induces a conformational change, the Ala quinonoid is formed by abstraction of the C2-proton on the Si-face of the PLP aldimine by the active site lysine (the Si-face refers to the C4' (carbonyl) prochiral trigonal carbon of the PLP). Formation of the intermediate. The acylation is thought to take place with inversion of configuration, although this has never been directly proved. Decarboxylation and reprotonation. The intermediate is then decarboxylated to yield the second quinonoid species. It is not yet known what is the position of the carbon-carbon bond before decarboxylation: either parallel to the PLP pi-system or to the AON carbonyl pi-orbitals, for facile rupture of the C-C bond (stereoelectronic principle). Reprotonation on the Si-face, likely catalysed by the active site lysine, yields the AON external aldimine. Product release. The AON product is then released by transaldimination by the active site lysine. The configuration of the AON product was proposed to be (S), based on the configuration of (+)-biotin. However, this compound racemizes quickly even at neutral pH.
Step 1. 
References: The crystal structure of 8-amino-7-oxononanoate synthase: a bacterial PLP-dependent, acyl-CoA-condensing enzyme (PMID:9813126); doi:10.1021/bi991620j; Mechanism of α-oxoamine synthases: identification of the intermediate Claisen product in the 8-amino-7-oxononanoate synthase reaction (PMID:16353092); Biotin synthesis begins by hijacking the fatty acid synthetic pathway (PMID:20693992); Pyridoxal-5′-phosphate-dependent enzymes involved in biotin biosynthesis: Structure, reaction mechanism and inhibition (PMID:21182990); Triazolyl phenyl disulfides: 8-Amino-7-oxononanoate synthase inhibitors as potential herbicides (PMID:26615154); Suicide inhibition of α-oxamine synthases: structures of the covalent adducts of 8-amino-7-oxononanoate synthase with trifluoroalanine (PMID:16557306)
